Tissue-Specific Atlas of Mouse Protein Phosphorylation and Expression
A Tissue-Specific Atlas of Mouse Protein Phosphorylation and Expression. Edward L. Huttlin, et al. Cell. ;143(7):1174-1189. PMC3035969, F5

Shown above are all members of the MAPK pathway as recorded in KEGG (). Each protein is represented as a node containing up to nine squares, each indicating presence of phosphorylation in one tissue. Edges represent interactions among proteins in the MAP Kinase pathway and are colored when their proteins were phosporylated in each tissue. See also –.

Automatic matches of the figure's words to Homo sapiens gene names (unchecked): RELB, NTF3, SRF, MRAS, GRB2, MOS, MYC, NF1, GNG12, JUN, UNG, RAC3, TRAF2, FAS, DAXX, MAX, TGFBR1, CD4, ECSIT, NLK
